Gipr
Organism: Rattus norvegicus
Protein name: Gastric inhibitory polypeptide receptor

Ligands in cell-cell communication lists:
- Gip (Gastric inhibitory polypeptide): listed by ConnectomeDB2025; PMID 12627975, 17715056, 7589426, 8795084